Caption: Scheme of PG recycling pathway in E. coli, P. aeruginosa, and S. maltophilia. The PG recycling model of S. maltophilia is mimically established based on known PG recycling models of E. coli and P. aeruginosa. The periplasmic muropeptides generated by lytic transglycosylase, amidase, and LMW PBPs are transported into cytosol via inner membrane transporters (such as AmpG and Opp) and reutilized in the process of PG recycling. Most of the members involved in PG recycling are conserved within E. coli, P. aeruginosa, and S. maltophilia. The unique features are the MurQ and NagK-mediated routes in E. coli and MupP-AmgK-MurU-mediated route in P. aeruginosa. S. maltophilia harbors the orthologs of NagK, MupP, AmgK, and MurU; thus, PG recycling route of S. maltophilia seems to be a hybrid of those of E. coli and P. aeruginosa
Paper: Involvement of a creBC−anmK−L1/L2 regulatory circuit in β-lactamase expression and β-lactam resistance of Stenotrophomonas maltophilia. Tsuey-Ching Yang, et al. BMC Microbiol. 2026;26(NA). PMC13214185, F1
Pathway figure: Scheme of PG recycling pathway in E
